CELF2: innate immunity interactions
Curated in InnateDB. Organism: Homo sapiens.

- APP interacts with CELF2 (physical association). protein array, PMID 21832049